# N1x-N1y:*-O1b:C1y+C8y-C1y+C8y
KEGG reaction class RC03548 (atom-type changes at the reaction centre, the different atoms and the matched atoms)

## Substrate-product pairs
* Roquefortine C / N1-Hydroxy-roquefortine C

## Reactions
* Roquefortine C + [Reduced NADPH---hemoprotein reductase] + Oxygen <=> N1-Hydroxy-roquefortine C + [Oxidized NADPH---hemoprotein reductase] + H2O (R12444)

## Pathways
* Staurosporine biosynthesis (rn00404)
* Biosynthesis of secondary metabolites (rn01110)

## Orthologs
* mycotoxins biosynthesis FAD-dependent monooxygenase [EC:1.14.14.-] (K23890)
